Intracellular inflammasome activation and pyroptosis mechanism
Pyroptosis as a therapeutic target in preeclampsia: current research and future directions. Yongchun Zhu, et al. Front Immunol. 2025;16(NA). PMC12238024, F2

Schematic of intracellular inflammasome activation and pyroptosis mechanism. This diagram describes the molecular mechanisms of intracellular inflammatory responses and pyroptosis. It illustrates how pathogen-associated molecules such as double-stranded DNA and LPS activate AIM2 and NLRP3 inflammasomes, activating CASP-1, leading to the cleavage of GSDMD protein and triggering pyroptosis. Additionally, the diagram shows the lysosomal pathway and the process of MAVs and viral RNA activating the NLRP3 inflammasome

Possible Homo sapiens genes, matched automatically to the figure's text: AIM2, GSDMD, NLRP3, CASP1, MAVS
